ZP2 (zona pellucida glycoprotein 2 (sperm receptor))
Signalling relations curated in SPIKE. Organism: Homo sapiens.

Interacts with: SRC [PMID 17474147]; PLCG1 [PMID 17474147]; NCOA1 [PMID 17474147]